GSTO2 (Homo sapiens): relations recorded in HumanCyc
Pathway Commons derived these pairs by rule from the database's reactions. Any PMIDs belong to those reactions, and may not test the pair.

GSTO2 catalyses a step that follows the step catalysed by ESD [PMID 4436331]; ETHE1 [PMID 19136963, 23144459]; GSR [PMID 923580, 947404, 1569062, 4448168, 8182750, 8203914 and 22 more]; GSS [PMID 7646467, 8182750, 8203914, 8331657, 8431482, 9551553 and 19 more]; HAGH; N6AMT1 [PMID 21193388]; TRMT112 [PMID 21193388]; TST [PMID 25225291].
GSTO2 catalyses a step that precedes the step catalysed by CLCN6; SLC4A10; SLC4A8 [PMID 11133997].
GSTO2 controls consumption of 1-chloro-2,4-dinitrobenzene [PMID 8182750, 8203914, 8331657, 8431482, 9551553, 9839448 and 15 more].
GSTO2 controls production of S-(2,4-dinitrophenyl)glutathione(1-) [PMID 8182750, 8203914, 8331657, 8431482, 9551553, 9839448 and 15 more]; chloride.